Target: ATP2A1
Organism: Homo sapiens
Identifier: O14983
Protein name: Sarcoplasmic/endoplasmic reticulum calcium ATPase 1

Regulation collected from pathway and interaction resources:
SLN (Sarcolipin) inhibits ATP2A1 [HPRD, KEGG-MEDICUS, SIGNOR; PMID 12692302, 9575189, 28487373]
PLN (Phospholamban) inhibits ATP2A1 [BioGRID, HPRD, KEGG, KEGG-MEDICUS, Wang; PMID 10551848, 11526231]
ANK1 (Ankyrin-1) inhibits ATP2A1 [SIGNOR; PMID 28487373]
Signalling regulators without a cited paper, each inhibits ATP2A1: ARLN, MLN [KEGG-MEDICUS]; ELN [KEGG, KEGG-MEDICUS]; ERLN, PLB1 [KEGG]
Binding partners, no direction known: DDX25 [KEGG]; THRA [KEGG]; THRB [KEGG]; TRB [KEGG]; TRB [KEGG]

Intercellular roles and location: extracellular, intracellular, receptor, transmembrane